L-serine deaminase II (L-serine dehydratase 2, sdaB, UniProt P30744)

Organism: Escherichia coli K-12
Cofactors: 4Fe-4S
EC: 4.3.1.17

Reactions catalysed:
L-Serine => Water + Hydrogen Ion + 2-Aminoacrylic acid

Reactions it takes part in:
D-Serine => L-serine deaminase II
L-serine deaminase II => 2-Aminoacrylic acid + Water + Hydrogen
L-serine deaminase II => 2-Aminoacrylic acid + Water + Hydrogen Ion

Function:
Involved in L-serine ammonia-lyase activity. Deaminates also threonine, particularly when it is present in high concentration.